Curated chemical-gene interactions, Comparative Toxicogenomics Database
Organism: Danio rerio

Effects on cell and tissue processes:
- [the compound affects larval behavior] which affects chemosensory behavior (PMID 29094189)
- the compound affects larval behavior (PMID 29094189)
- [the compound affects larval behavior] which affects optomotor response (PMID 29094189)

Compound: 1,6-dimethylnaphthalene (MeSH C466921)
